Organism: Yersinia pseudotuberculosis serotype I (strain IP32953)

Member: 8-amino-7-oxononanoate synthase, gene bioF (YPTB1183), UniProt Q66D66, EC 2.3.1.47
  6-carboxyhexanoyl-[ACP] + L-alanine + H(+) = (8S)-8-amino-7-oxononanoate + holo-[ACP] + CO2 [RHEA:42288]
  Cofactors: pyridoxal 5'-phosphate
  Function: Catalyzes the decarboxylative condensation of pimeloyl-[acyl-carrier protein] and L-alanine to produce 8-amino-7-oxononanoate (AON), [acyl-carrier protein], and carbon dioxide.
  Evidence for the pathway: by sequence model
Member: Pimeloyl-[acyl-carrier protein] methyl ester esterase, gene bioH (YPTB3771), UniProt Q664J8, EC 3.1.1.85
  6-carboxyhexanoyl-[ACP] methyl ester + H2O = 6-carboxyhexanoyl-[ACP] + methanol + H(+) [RHEA:42700]
  Location: Cytoplasm
  Evidence for the pathway: by sequence model

Sub-pathway: biotin from 7,8-diaminononanoate
Step 1 of 2: ATP-dependent dethiobiotin synthetase BioD, gene bioD (YPTB2191), UniProt P69954, EC 6.3.3.3
  (7R,8S)-7,8-diammoniononanoate + CO2 + ATP = (4R,5S)-dethiobiotin + ADP + phosphate + 3 H(+) [RHEA:15805]
  Cofactors: Mg(2+)
  Location: Cytoplasm
  Function: Catalyzes a mechanistically unusual reaction, the ATP-dependent insertion of CO2 between the N7 and N8 nitrogen atoms of 7,8-diaminopelargonic acid (DAPA, also called 7,8-diammoniononanoate) to form a ureido ring.
  Evidence for the pathway: by sequence model
Step 2 of 2: Biotin synthase, gene bioB (YPTB1182), UniProt Q66D67, EC 2.8.1.6
  (4R,5S)-dethiobiotin + (sulfur carrier)-SH + 2 reduced [2Fe-2S]-[ferredoxin] + 2 S-adenosyl-L-methionine = (sulfur carrier)-H + biotin + 2 5'-deoxyadenosine + 2 L-methionine + 2 oxidized [2Fe-2S]-[ferredoxin] [RHEA:22060]
  Cofactors: [4Fe-4S] cluster, [2Fe-2S] cluster
  Function: Catalyzes the conversion of dethiobiotin (DTB) to biotin by the insertion of a sulfur atom into dethiobiotin via a radical-based mechanism.
  Evidence for the pathway: by sequence model

Pathway: biotin biosynthesis (cofactor biosynthesis) in Yersinia pseudotuberculosis serotype I (strain IP32953).
